Organism: Halalkalibacterium halodurans (strain ATCC BAA-125 / DSM 18197 / FERM 7344 / JCM 9153 / C-125) (Bacillus halodurans)

Sub-pathway: UDP from UMP (UMPK route)
Step 1 of 1: Uridylate kinase, gene pyrH (BH2425), UniProt Q9KA65, EC 2.7.4.22
  UMP + ATP = UDP + ADP [RHEA:24400]
  Regulation: Allosterically activated by GTP. Inhibited by UTP.
  Location: Cytoplasm
  Evidence for the pathway: by sequence model

Sub-pathway: CTP from UDP
Step 2 of 2: CTP synthase, gene pyrG (BH3792), UniProt Q9K6D7, EC 6.3.4.2
  UTP + L-glutamine + ATP + H2O = CTP + L-glutamate + ADP + phosphate + 2 H(+) [RHEA:26426]
  L-glutamine + H2O = L-glutamate + NH4(+) [RHEA:15889]
  UTP + NH4(+) + ATP = CTP + ADP + phosphate + 2 H(+) [RHEA:16597]
  Regulation: Allosterically activated by GTP, when glutamine is the substrate; GTP has no effect on the reaction when ammonia is the substrate. The allosteric effector GTP functions by stabilizing the protein conformation that binds the tetrahedral intermediate(s) formed during glutamine hydrolysis. Inhibited by the product CTP, via allosteric rather than competitive inhibition.
  Evidence for the pathway: by sequence model

Pathway: CTP biosynthesis via de novo pathway (pyrimidine metabolism) in Halalkalibacterium halodurans (strain ATCC BAA-125 / DSM 18197 / FERM 7344 / JCM 9153 / C-125) (Bacillus halodurans).
